Reaction: acetyl-CoA + N-acetyl-alpha-neuraminate = N-acetyl-7-O-acetylneuraminate + CoA
Mass and charge balanced.
Compounds:
- acetyl-CoA (MNXM1104266; chebi:57288), C23H34N7O17P3S, charge -4, SMILES CC(=O)SCCNC(=O)CCNC(=O)[C@H](O)C(C)(C)COP(=O)([O-])OP(=O)([O-])OC[C@H]1O[C@@H](N2C=NC3=C2N=CN=C3N)[C@H](O)[C@@H]1OP(=O)([O-])[O-]
- N-acetyl-alpha-neuraminate (MNXM1106048; chebi:58770), C11H18NO9, charge -1, SMILES CC(=O)N[C@H]1[C@H]([C@H](O)[C@H](O)CO)O[C@@](O)(C(=O)[O-])C[C@@H]1O
- N-acetyl-7-O-acetylneuraminate (MNXM1369652; metacycM:CPD-1803), C13H20NO10, charge -1, SMILES CC(=O)N[C@H]1[C@H]([C@H](OC(C)=O)[C@H](O)CO)O[C@](O)(C(=O)[O-])C[C@@H]1O
- CoA (MNXM727276; chebi:57287), C21H32N7O16P3S, charge -4, SMILES CC(C)(COP(=O)([O-])OP(=O)([O-])OC[C@H]1O[C@@H](N2C=NC3=C2N=CN=C3N)[C@H](O)[C@@H]1OP(=O)([O-])[O-])[C@@H](O)C(=O)NCCC(=O)NCCS

The same reaction in each source database:
- ModelSEED: Acetyl-CoA + N-Acetyl-alpha-neuraminate = CoA + N-Acetyl-7-O-acetylneuraminate

Names: Acetyl-CoA:N-acetylneuraminate 7-O-acetyltransferase; R01807; N-acetylneuraminate 9-O-acetyltransferase
EC numbers: 2.3.1.45 (N-acetylneuraminate 9-O-acetyltransferase)
Source identifiers: ModelSEED rxn15260
MetaNetX MNXR173250
